# T-box(Cys) regulon

Organism: Clostridium beijerincki NCIMB 8052
Source: RegPrecise 3
Regulator type: RNA regulatory element
Size: 2 genes in 1 operons
Method: comparative genomics reconstruction; positions are relative to the first gene's start codon

Regulated operons:
- cysK-cysE. Element: TTAAAAAATGGAGCG... at -267 (score 47.8). Genes: cysK (Cbei_0577): Cysteine synthase (EC 2.5.1.47); cysE (Cbei_0578): Serine acetyltransferase (EC 2.3.1.30).

Biological process: Amino acid metabolism
Effector: Cys-tRNA
Regulator family: RF00230
Regulog: T-box(Cys) - Clostridiaceae
